A KEGG ortholog group

## Reactions catalysed
  Protein lysine + S-Adenosyl-L-methionine <=> Protein N6-methyl-L-lysine + S-Adenosyl-L-homocysteine (R03875)
  S-Adenosyl-L-methionine + Protein N6-methyl-L-lysine <=> S-Adenosyl-L-homocysteine + Protein N6,N6-dimethyl-L-lysine (R04866)
  S-Adenosyl-L-methionine + Protein N6,N6-dimethyl-L-lysine <=> S-Adenosyl-L-homocysteine + Protein N6,N6,N6-trimethyl-L-lysine (R04867)

## Pathways
  Lysine degradation (map00310)
  Metabolic pathways (map01100)

## Functional classification
  KEGG Orthology (KO) > Brite Hierarchies > Protein families: genetic information processing > Chromosome and associated proteins
  Enzymes > 2. Transferases > 2.1  Transferring one-carbon groups > 2.1.1  Methyltransferases > 2.1.1.370  [histone H3]-lysine4 N-dimethyltransferase
  Enzymes > 2. Transferases > 2.1  Transferring one-carbon groups > 2.1.1  Methyltransferases > 2.1.1.371  [histone H3]-lysine27 N-dimethyltransferase
  Chromosome and associated proteins > Eukaryotic type > Histone modification proteins > HMTs (histone methyltransferases) > HKMTs (histone lysine methyltransferases)

Name of this ortholog: [histone H3]-lysine4 N-dimethyltransferase / [histone H3]-lysine27 N-dimethyltransferase
KEGG ortholog K11425
Symbol: WHSC1L1, NSD3
EC: 2.1.1.370, 2.1.1.371

## Genes in model organisms
  Homo sapiens (human): NSD3
  Mus musculus (house mouse): Nsd3
  Rattus norvegicus (rat): Nsd3
  Danio rerio (zebrafish): nsd3

## Cross-references
  GO: 0042800 0046976

## References
  Kim SM et al. Characterization of a novel WHSC1-associated SET domain protein with H3K4 and H3K27 methyltransferase activity. Biochem Biophys Res Commun 345:318-23 (2006) doi:10.1016/j.bbrc.2006.04.095
